UDP-N-acetyl-alpha-D-glucosamine biosynthesis in Microcystis aeruginosa (strain NIES-843 / IAM M-2473)

Class: Nucleotide-sugar biosynthesis

Sub-pathway: N-acetyl-alpha-D-glucosamine 1-phosphate from alpha-D-glucosamine 6-phosphate (route II)
Step 2 of 2: Bifunctional protein GlmU, gene glmU (MAE_59680), UniProt B0JJ82, EC 2.7.7.23, 2.3.1.157
  alpha-D-glucosamine 1-phosphate + acetyl-CoA = N-acetyl-alpha-D-glucosamine 1-phosphate + CoA + H(+) [RHEA:13725]
  N-acetyl-alpha-D-glucosamine 1-phosphate + UTP + H(+) = UDP-N-acetyl-alpha-D-glucosamine + diphosphate [RHEA:13509]
  Cofactors: Mg(2+)
  Location: Cytoplasm
  Function: Catalyzes the last two sequential reactions in the de novo biosynthetic pathway for UDP-N-acetylglucosamine (UDP-GlcNAc). The C-terminal domain catalyzes the transfer of acetyl group from acetyl coenzyme A to glucosamine-1-phosphate (GlcN-1-P) to produce N-acetylglucosamine-1-phosphate (GlcNAc-1-P), which is converted into UDP-GlcNAc by the transfer of uridine 5-monophosphate (from uridine 5-triphosphate), a reaction catalyzed by the N-terminal domain.
  Evidence for the pathway: by sequence model

Sub-pathway: UDP-N-acetyl-alpha-D-glucosamine from N-acetyl-alpha-D-glucosamine 1-phosphate
Step 1 of 1: Bifunctional protein GlmU, gene glmU (MAE_59680), UniProt B0JJ82, EC 2.7.7.23, 2.3.1.157
  alpha-D-glucosamine 1-phosphate + acetyl-CoA = N-acetyl-alpha-D-glucosamine 1-phosphate + CoA + H(+) [RHEA:13725]
  N-acetyl-alpha-D-glucosamine 1-phosphate + UTP + H(+) = UDP-N-acetyl-alpha-D-glucosamine + diphosphate [RHEA:13509]
  Cofactors: Mg(2+)
  Location: Cytoplasm
  Evidence for the pathway: by sequence model
